Cadmium
Sparus aurata, Comparative Toxicogenomics Database, MeSH D002104

Cadmium results in increased expression of mRNA:
- GSR, MT (PMID 21473932)
